Reaction: (3R)-3-hydroxy-12'-apo-beta-carotenal + O2 = (3R)-all-trans-3-hydroxyretinal + apo-12',15'-apo-Carotenedial
Not balanced or not checked.

The same reaction in each source database:
- SABIO-RK: O2 + (3R)-3-Hydroxy-12'-apo-beta-carotenal = (3R)-3-Hydroxyretinal + apo-12',15'-apo-Carotenedial

Names: all-trans-8'-apo-beta-carotenal 15,15'-oxygenase
EC numbers: 1.13.11.75 (all-trans-8'-apo-beta-carotenal 15,15'-oxygenase)
Source identifiers: SABIO-RK 13176
MetaNetX MNXR131814
